Metabolism of dimethyl fumarate (DMF)
Dimethyl fumarate in the treatment of relapsing–remitting multiple sclerosis: an overview. Roberto Bomprezzi. Ther Adv Neurol Disord. 2015 Jan;8(1):20-30. PMC4286944, F1

Metabolism of dimethyl fumarate (DMF). Orally administered DMF is not detected in the blood stream as it is rapidly converted in the gastrointestinal tract by hydrolases, such as methyl esterases, into monomethyl fumarate (MMF), which is the active principle exerting the therapeutic effects.MMF is further metabolized to fumarate which enters the citric acid cycle. This metabolic pathway is used by all aerobic organisms to oxidize acetate, and ultimately produce carbon dioxide and energy in the form of adenosine triphosphate (ATP).
